SKIL: innate immunity interactions
Curated in InnateDB. Organism: Homo sapiens.

AES interacts with SKIL (physical association). two hybrid, PMID 25416956
SKIL interacts with SMAD3 (physical association). two hybrid, PMID 15231748; anti tag coimmunoprecipitation, epithelial cell, embryonic kidney cell line, PMID 12764135; affinity chromatography technology, PMID 16959829; affinity chromatography technology, PMID 11691834; affinity chromatography technology, PMID 12426322; affinity chromatography technology, PMID 10531062; affinity chromatography technology, PMID 12764135
SKIL physically interacts with MAP3K7 (physical interaction). coimmunoprecipitation, keratinocyte, keratinocyte cell line, PMID 17276978; two hybrid, PMID 17276978; anti tag coimmunoprecipitation, kidney cell line, PMID 17276978
SKIL physically interacts with Map3k7 (physical interaction). anti tag coimmunoprecipitation, kidney cell line, PMID 17276978
SMAD2 interacts with SKIL (physical association). two hybrid, PMID 15231748; anti tag coimmunoprecipitation, epithelial cell, embryonic kidney cell line, PMID 12764135; tandem affinity purification, keratinocyte, keratinocyte cell line, PMID 18729074; affinity chromatography technology, PMID 16959829; affinity chromatography technology, PMID 11691834; affinity chromatography technology, PMID 12426322; affinity chromatography technology, PMID 10531062; affinity chromatography technology, PMID 18729074; affinity chromatography technology, PMID 12764135; affinity chromatography technology, PMID 25059663
SMAD4 interacts with SKIL (physical association). two hybrid, PMID 15231748; anti tag coimmunoprecipitation, epithelial cell, embryonic kidney cell line, PMID 12764135; affinity chromatography technology, PMID 10531062; affinity chromatography technology, PMID 15761153; affinity chromatography technology, PMID 12764135; affinity chromatography technology, PMID 25059663